Critical Role of PARPs in Regulating Innate Immune Responses
The Critical Role of PARPs in Regulating Innate Immune Responses. Huifang Zhu, et al. Front Immunol. 2021;12:712556. PMC8341640, F1

PARPs regulate cGAS-STING-mediated innate immune responses. PARP1, PARP2, and PARP3 participate in the DNA repair process upon the DNA damage response (DDR) caused by DNA double-strand breaks (DSB) or DNA single-strand breaks (SSB). The treatment of PARP inhibitor (PARPi) prevents DNA repair, resulting in the accumulation of damaged DNA, which is recognized by cyclic GMP-AMP (cGAMP) synthase (cGAS) in the cytoplasm. The induction of type I interferon (IFN-I) is mediated by cAMP-STING-IRF3/NF-κB signaling pathway.

Text mining of the figure suggests these Homo sapiens genes: PARP1, PARP3, PARP2, SSB, CGAS, IRF3, TBK1
Text mining of the figure suggests these Mus musculus genes: Parp1, Parp3, Parp2, Ssb, Cgas, Irf3, Tbk1
